Reaction: H2O + NADP+ + 2-Oxoaldehyde <-> H+ + NADPH + 2-Oxo acid (SABIO-RK)
KEGG Reaction: R01338